Organism: Staphylococcus aureus (strain MSSA476)

Sub-pathway: (S)-lactate from pyruvate
Step 1 of 1: L-lactate dehydrogenase 1, gene ldh1 (SAS0217), UniProt Q6GCN4, EC 1.1.1.27
  (S)-lactate + NAD(+) = pyruvate + NADH + H(+) [RHEA:23444]
  Location: Cytoplasm
  Evidence for the pathway: by sequence model
Step 1 of 1: L-lactate dehydrogenase 2, gene ldh2 (SAS2487), UniProt Q6G674, EC 1.1.1.27
  (S)-lactate + NAD(+) = pyruvate + NADH + H(+) [RHEA:23444]
  Location: Cytoplasm
  Evidence for the pathway: by sequence model

Pathway: pyruvate fermentation to lactate (fermentation) in Staphylococcus aureus (strain MSSA476).
